# fat-6 (Delta(9)-fatty-acid desaturase fat-6, G5EGN2), Caenorhabditis elegans

Lipid metabolism enzyme curated in SwissLipids (SLP:000000270). Curated reactions: 4.

1. (11E)-octadecenoyl-CoA + 2 [Fe(II)-cytochrome b5] + 2 H+ + O2 => (9Z,11E)-octadecadienoyl-CoA + 2 [Fe(III)-cytochrome b5] + 2 H2O (RHEA:36936)
2. 2 [Fe(II)-cytochrome b5] + 2 H(+) + heptadecanoyl-CoA + O2 => (9Z)-heptadecenoyl-CoA + 2 [Fe(III)-cytochrome b5] + 2 H2O (RHEA:36952)
3. 2 [Fe(II)-cytochrome b5] + 2 H(+) + hexadecanoyl-CoA + O2 => (9Z)-hexadecenoyl-CoA + 2 [Fe(III)-cytochrome b5] + 2 H2O (RHEA:36932)
4. 2 [Fe(II)-cytochrome b5] + 2 H(+) + O2 + octadecanoyl-CoA => (9Z)-octadecenoyl-CoA + 2 [Fe(III)-cytochrome b5] + 2 H2O (RHEA:19722)